Organism: Bacillus subtilis 168
Source: DBTBS 4.1
Positions: relative to the transcription start

Activated targets (1):
Operon acoABCL
  - acoA, acetoin dehydrogenase E1 component (TPP-dependent alpha subunit): SigL promoter, site CGAGACAAATGAATCAGTTTGAGACAAAACGAGACACACGTCTCAAACTGTCTCCAAAGTGAAG at -123:-60, Ali NO, et al. (2001): RG

Regulon: AcoR regulon
positive regulation of the acetoin dehydrogenase operon (acoABCL), probable;sigma-L-dependent
Regulator gene: transcriptional regulator (AcoR-acetoin)
